RHEA:18369: glycerol-3-phosphate oxidase

Enzyme classification: EC 1.1.3.21, glycerol-3-phosphate oxidase
Equation: sn-glycerol 3-phosphate + O2 = dihydroxyacetone phosphate + H2O2
Left side:
- sn-glycerol 3-phosphate [sn-glycerol 3-phosphate(2−)]: CHEBI:57597; formula C3H7O6P, charge -2; SMILES O=P([O-])([O-])OC[C@H](O)CO
- O2 [dioxygen]: CHEBI:15379; formula O2, charge 0; SMILES O=O
Right side:
- dihydroxyacetone phosphate [glycerone phosphate(2−)]: CHEBI:57642; formula C3H5O6P, charge -2; SMILES O=C(CO)COP(=O)([O-])[O-]
- H2O2 [hydrogen peroxide]: CHEBI:16240; formula H2O2, charge 0; SMILES OO
Reaction SMILES (left to right): O=P([O-])([O-])OC[C@H](O)CO.O=O>>O=C(CO)COP(=O)([O-])[O-].[H]OO[H]
Status: approved, chemically balanced.
Gene Ontology function: GO:0004369 glycerol-3-phosphate oxidase activity
Cross-references: MetaCyc GLYCEROL-3-PHOSPHATE-OXIDASE-RXN; KEGG R00846
Specific form of: sn-glycerol 3-phosphate + A = dihydroxyacetone phosphate + AH2 (RHEA:68972)

Enzymes curated in Swiss-Prot (10 proteins, 10 organisms):
- Mycoplasmoides pneumoniae (strain ATCC 29342 / M129 / Subtype 1) (Mycoplasma pneumoniae): glpD, Glycerol 3-phosphate oxidase (P75063; physiological direction left-to-right; experimental; PMID:19028882, PMID:25712468)
- Enterococcus casseliflavus (Enterococcus flavescens): glpO, Alpha-glycerophosphate oxidase (O86963)
- Lactococcus lactis subsp. lactis (strain IL1403) (Streptococcus lactis): glpO, Alpha-glycerophosphate oxidase (Q9CG65)
- Mycoplasmoides genitalium (strain ATCC 33530 / DSM 19775 / NCTC 10195 / G37) (Mycoplasma genitalium): MG039, Glycerol 3-phosphate oxidase (P47285; physiological direction left-to-right; by similarity)
- Streptococcus pneumoniae serotype 4 (strain ATCC BAA-334 / TIGR4): glpO, Alpha-glycerophosphate oxidase (P35596)
- Streptococcus pyogenes serotype M1: glpO, Alpha-glycerophosphate oxidase (Q99YI8)
- Streptococcus pyogenes serotype M18 (strain MGAS8232): glpO, Alpha-glycerophosphate oxidase (Q8NZX0)
- Streptococcus pyogenes serotype M3 (strain ATCC BAA-595 / MGAS315): glpO, Alpha-glycerophosphate oxidase (P0DB20)
- Streptococcus pyogenes serotype M3 (strain SSI-1): glpO, Alpha-glycerophosphate oxidase (P0DB21)
- Streptococcus pyogenes serotype M6 (strain ATCC BAA-946 / MGAS10394): glpO, Alpha-glycerophosphate oxidase (Q5XAK0)

Literature: PMID:5788698, PMID:5667352
